INTS2 (integrator complex subunit 2)
Signalling relations curated in SPIKE. Organism: Homo sapiens.

Upstream: ATM regulates (effect not stated) INTS2 by phosphorylation [Matsuoka 2007, PMID 17525332]